Shedding a New Light on Skin Aging, Iron- and Redox-Homeostasis and Emerging Natural Antioxidants
Shedding a New Light on Skin Aging, Iron- and Redox-Homeostasis and Emerging Natural Antioxidants. Charareh Pourzand, et al. Antioxidants (Basel). 2022 Mar;11(3):471. PMC8944509, F2

Photoaging pathways through disruption of redox- and iron-homeostasis by oxidising components of sunlight (UVA, VIS, IRA). ROS (reactive oxygen species) generated by oxidising components of sunlight, notably UVA, can activate the MAPK (mitogen-activated protein kinase) and NF-κB (nuclear factor kappa B) signaling pathways, as well as AP-1 (activator protein 1) and NF-κB transcription factors leading to increased expression of proinflammatory cytokines (e.g., Interleukins IL-1β and IL-6) and MMPs (matrix metalloproteinases) that contribute to photoaging by changing concomitantly the composition of ECM (extracellular matrix) components by breaking down the collagen and elastin networks and regulating the TGF-β/Smad (tumour growth factor-B/Smad) signaling pathway to reduce collagen production. UVA-induced increase in LIP (labile iron pool) is also a major contributor to NF-κB activation and the related inflammatory response. Concomitantly with this, ROS generated by oxidising components of sunlight can regulate the TGF-β/Smad (tumour growth factor-B/Smad) signaling pathway to reduce collagen production, and ultimately accelerate skin photoaging. The presence of LIP in different compartments of cells, notably cytosol, lysosomes and mitochondria, makes the skin cell constitutents (i.e., lipid, protein and DNA) highly vulnerable to iron-catalysed ROS damage leading to lipid peroxidation, oxidative DNA 8-oxo-G (8-hydroxy guoanosine adducts) and CPDs (cyclopyrimidine dimers), and for mitochondrial DNA as deletions and finally for proteins as oxidation and degradation. The UVA-induced increase in cytosolic LIP also occurs as a result of proteolytic degradation of ferritin and release of heme from ER (endoplasmic reticulum) and activation of HO-1 (heme-oxygenase 1), all of which disrupt the cellular redox (and iron) homeostasis, leading to photoaging (taken and modified from references [,,,,]).
